Caption: Working model of the WRKY‐PHT1;1 regulatory pathway in maintaining P homeostasis in rice (Oryza sativa). Elbowed arrows in dark indicate the transcriptional expression of OsWRKY21, OsWRKY108, OsPHT1;1 and PSI OsPHT1s genes, and the thickness of the line represents the relative transcription level. Inverted droplet shapes in colours indicate different transcription factors: 21, WRKY21; 108, WRKY108; WRKY, other unknown WRKY members; PHR, Phosphate Starvation Response transcription factors; TF, other unknown transcription factors. Red and orange rectangles indicate W‐box and PHR1 Binding Sequence (P1BS), respectively. Green arrows indicate that TFs can bind directly to the motif(s) on the promoters of OsPHT1 family genes.
Paper: OsWRKY21 and OsWRKY108 function redundantly to promote phosphate accumulation through maintaining the constitutive expression of OsPHT1;1 under phosphate‐replete conditions. Jun Zhang, et al. New Phytol. 2021 Feb;229(3):1598-1614. PMC7820984, F9
Pathway figure: Working model of the WRKY‐PHT1;1 regulatory pathway in maintaining P homeostasis in rice (Oryza sativa)
